Reaction: H+ + NADPH + D-Arabinose <-> NADP+ + D-Arabitol (SABIO-RK)

Oryctolagus cuniculus: aldehyde reductase (EC 1.1.1.21), AKR1B1 (P15122). Source: Effects of elevated glucose concentrations on the metabolism of the aortic wall (PMID 4640951).
  - D-Arabinose + NADPH + H+ => D-Arabitol + NADP+; tissue aorta; pH 6.2, 30 °C; concentration(NADPH) 0.0001 M, Km(D-Arabinose) 0.11 M